MNXR118816: ginsenoside Rb1 beta-glucosidase

Reaction: 2 D-glucose (MNXM1364061) + (20S)-ginsenoside Rg3 (MNXM725959) = (20S)-ginsenoside Rb1 (MNXM726318) + 2 H2O (WATER)
Mass and charge balanced.
EC numbers: 3.2.1.192 (ginsenoside Rb1 beta-glucosidase)

The same reaction in each source database:
- MetaCyc RXN-14630: ginsenoside Rb1 + 2 H2O => (20S)-ginsenoside Rg3 + 2 D-glucopyranose
- Rhea 38335: (20S)-ginsenoside Rb1 + 2 H2O = (20S)-ginsenoside Rg3 + 2 D-glucose
- ModelSEED rxn47164: 2 H2O + ginsenoside Rb1 = 2 D-Glucose + 20(S)-ginsenoside Rg3
